TRNA-queuosine biosynthesis in Flavobacterium psychrophilum (strain ATCC 49511 / DSM 21280 / CIP 103535 / JIP02/86)

Class: tRNA modification

Member: S-adenosylmethionine:tRNA ribosyltransferase-isomerase, gene queA (FP0240), UniProt A6GW82, EC 2.4.99.17
  7-aminomethyl-7-carbaguanosine(34) in tRNA + S-adenosyl-L-methionine = epoxyqueuosine(34) in tRNA + adenine + L-methionine + 2 H(+) [RHEA:32155]
  Location: Cytoplasm
  Evidence for the pathway: by sequence model
Member: Epoxyqueuosine reductase, gene queG (FP2124), UniProt A6H1G2, EC 1.17.99.6
  epoxyqueuosine(34) in tRNA + AH2 = queuosine(34) in tRNA + A + H2O [RHEA:32159]
  Cofactors: cob(II)alamin, [4Fe-4S] cluster
  Location: Cytoplasm
  Evidence for the pathway: by sequence model
